Human T-Cell Leukemia Virus Type 1 Blunts Signaling by Interferon Alpha
Human T-Cell Leukemia Virus Type 1 Blunts Signaling by Interferon Alpha. Xuan Feng, et al. Virology. ;374(1):210-216. PMC2373983, Fig 1

Data in the current manuscript are consistent with normal interaction of IFN-α and IFN-β with the heterodimeric IFN receptor at the cell surface. However, activation of signal transduction appears to be reduced by HTLV Gag, particularly through effects on TYK2 and STAT2 tyrosine phosphorylation. Thus, ISRE-stimulated gene expression through ISGF3, complexes of STAT1 and/or STAT2 proteins with IRF9 are generally reduced, whereas GAF-stimulated gene expression of IRF1 is largely unaffected by HTLV-1.

Automatic matches of the figure's words to Homo sapiens gene names (unchecked): IFNAR1, IFNAR2, STAT2, IRF1, IRF9, ISG15, GBP1
